# TRRAP (transformation/transcription domain associated protein)

Organism: Homo sapiens
Source: CollecTRI2
Regulator class: transcription cofactor
Content: signed links from curated resources and from text mining of abstracts (ExTRI2); counts in brackets are statements of an increase or a decrease

Activated targets (26):
- AKT1 (AKT serine/threonine kinase 1): ExTRI2; PMID 26284425
- ATM (ATM serine/threonine kinase): ExTRI2; PMID 31921190
- ATR (ATR checkpoint kinase): ExTRI2; PMID 22341969
- BCL2L11 (BCL2 like 11): ExTRI2; PMID 35151693
- BRCA1 (BRCA1 DNA repair associated): ExTRI2 (2 up, 0 down); PMID 24143013, 16260778
- CCND2 (cyclin D2): ExTRI2, TRRUST (3 up, 0 down); PMID 11511535
- CD44 (CD44 molecule (IN blood group)): ExTRI2; PMID 37047234
- CDK1 (cyclin dependent kinase 1): ExTRI2; PMID 11544477
- CDKN1B (cyclin dependent kinase inhibitor 1B): ExTRI2; PMID 35151693
- F2R (coagulation factor II thrombin receptor): ExTRI2; PMID 15585367
- HSD11B2 (hydroxysteroid 11-beta dehydrogenase 2): ExTRI2; PMID 10554546, 6554837
- MAD2L1 (mitotic arrest deficient 2 like 1): ExTRI2; PMID 15549134
- MAP2 (microtubule associated protein 2): ExTRI2; PMID 36180906
- MDM2 (MDM2 proto-oncogene): ExTRI2 (3 up, 0 down); PMID 12138177
- MXD1 (MAX dimerization protein 1): ExTRI2; PMID 15549134
- MYC (MYC proto-oncogene, bHLH transcription factor): ExTRI2 (2 up, 0 down); PMID 25925205, 23775087, 27664947, 16510874
- NANOG (Nanog homeobox): ExTRI2 (4 up, 1 down); PMID 23362228, 29936929, 37047234
- NR5A1 (nuclear receptor subfamily 5 group A member 1): ExTRI2; PMID 14555713
- PAX8 (paired box 8): ExTRI2 (2 up, 0 down); PMID 37634007
- PCSK9 (proprotein convertase subtilisin/kexin type 9): ExTRI2; PMID 22288532
- PLP1 (proteolipid protein 1): ExTRI2; PMID 7503983
- POU5F1 (POU class 5 homeobox 1): ExTRI2 (2 up, 0 down); PMID 23362228, 29936929
- SLC2A5 (solute carrier family 2 member 5): ExTRI2 (2 up, 0 down); PMID 17577579
- SOX2 (SRY-box transcription factor 2): ExTRI2 (2 up, 0 down); PMID 23362228, 29936929
- STK31 (serine/threonine kinase 31): ExTRI2; PMID 31894338
- TERT (telomerase reverse transcriptase): ExTRI2 (4 up, 1 down); PMID 12077335, 24705139, 17967894

Repressed targets (5):
- CGA (glycoprotein hormones, alpha polypeptide): ExTRI2; PMID 9709914
- IRF9 (interferon regulatory factor 9): ExTRI2; PMID 35244540
- MITF (melanocyte inducing transcription factor): ExTRI2, TRRUST (1 up, 1 down); PMID 15581068
- NME1 (NME/NM23 nucleoside diphosphate kinase 1): ExTRI2; PMID 10875256
- TP53 (tumor protein p53): ExTRI2 (2 up, 1 down); PMID 29653964, 37047234

Targets with no sign in the literature, given a positive sign by the database's default rules (9):
- ALPI (alkaline phosphatase, intestinal): ExTRI2; PMID 15143152
- CDKN1A (cyclin dependent kinase inhibitor 1A): ExTRI2; PMID 11779500
- CTNNB1 (catenin beta 1): ExTRI2; PMID 16581794, 19066453
- HSPA1A (heat shock protein family A (Hsp70) member 1A): ExTRI2; PMID 35906200
- MBP (myelin basic protein): ExTRI2; PMID 9727048
- MCIDAS (multiciliate differentiation and DNA synthesis associated cell cycle protein): ExTRI2; PMID 29588376
- SLC9A1 (solute carrier family 9 member A1): ExTRI2; PMID 15196885
- TCF4 (transcription factor 4): ExTRI2; PMID 14695187
- TOP2A (DNA topoisomerase II alpha): ExTRI2; PMID 31188495
